MNXR157442: Ferrypyoverdine dissociation reduction

Reaction: Ferrypyoverdine = Pyoverdine + Fe(2+)
Not balanced or not checked.
Compounds:
- Ferrypyoverdine (MNXM1092972; biggM:fe3pyovd)
- Pyoverdine (MNXM1094077; biggM:pyovd)
- Fe(2+) (MNXM1370983; chebi:29033), Fe, charge 2, SMILES [Fe+2]

The same reaction in each source database:
- BiGG FE3PYOVDDR (Ferrypyoverdine dissociation reduction): Fe2+ mitochondria + Pyoverdine = Ferrypyoverdine
